Digitoxin
KEGG compound C06955

Properties:
- Formula: C41H64O13
- Exact mass: 764.4347
- Mol weight: 764.94

Classification:
- Compounds with biological roles > Steroids > 23-Carbon atoms > Cardanolide derivatives
- Lipids > ST  Sterol lipids > ST01 Sterols > ST0112 Cardanolides and derivatives
- Phytochemical compounds > Terpenoids > Steroids > Cardanolide
- Natural toxins > Phytotoxins > Glycosides > Cardiac glycosides
- Glycosides > O-glycosides > Cardiac glycosides

Comment:
- Same as: D00297

Cross-references:
- CAS: 71-63-6
- PubChem: 9170
- LIPIDMAPS: LMST01120018
- KNApSAcK: C00003617
- PDB-CCD: F9R[PDBj]
- NIKKAJI: J8.586C
